One subsystem of Scott2024 - Genome-scale metabolic model of Clostridium luticellarii (BioModels MODEL2411260001), a genome-scale metabolic model of Clostridium luticellarii: 4 reactions and 4 genes.
The model assigns no subsystems; reactions are grouped by the KEGG pathway of their KEGG reaction, so a group may be only a fragment of its pathway.

reaction | equation | compartment | EC | gene rule | PMID
UTP-glucose-1-phosphate uridylyltransferase (irreversible) | D-Glucose 1-phosphate + H+ + UTP <=> Diphosphate + UDPglucose | cytosol | 2.7.7.9, 2.7.7.64 | CLJU_RS02205 [PRR86844.1] | -
UDPglucose 4-epimerase | UDPglucose <=> UDPgalactose | cytosol | 5.1.3.2 | CLJU_RS10655 [PRR81972.1] | -
UDPgalactopyranose mutase | UDPgalactose => UDP-D-galacto-1,4-furanose | cytosol | 5.4.99.9 | PRR81496.1 | -
Phosphofructokinase | ATP + D-Tagatose 6-phosphate => ADP + H+ + D-Tagatose 1,6-biphosphate | cytosol | 2.7.1.11, 2.7.1.144, 2.7.1.56 | CLJU_RS01590 [PRR86333.1] | -

Genes: CLJU_RS02205, CLJU_RS01590, CLJU_RS10655, PRR81496.1

Subsystem: Galactose metabolism